ACOT7 (acyl-CoA thioesterase 7)
Signalling relations curated in SPIKE. Organism: Homo sapiens.

- Upstream: MYC activates (+) ACOT7 by transcription regulation. MYC putative target genes [Zeller 2006, PMID 17093053]
- Interacts with: ATXN1 (Y2H) [PMID 16713569, 17145710]